N-(3-chloro-7-indolyl)-1,4-benzenedisulphonamide
Homo sapiens, Comparative Toxicogenomics Database, MeSH C439829

N-(3-chloro-7-indolyl)-1,4-benzenedisulphonamide results in decreased phosphorylation of protein:
- RB1 (PMID 15269140)

Interactions in context:
- N-(3-chloro-7-indolyl)-1,4-benzenedisulphonamide binds to and results in decreased activity of CA1 protein (PMID 17826101)
- N-(3-chloro-7-indolyl)-1,4-benzenedisulphonamide binds to and results in decreased activity of CA2 protein (PMID 17826101)
- N-(3-chloro-7-indolyl)-1,4-benzenedisulphonamide binds to and results in decreased activity of CA3 protein (PMID 17826101)
